One subsystem of iIS312_Amastigote, a genome-scale metabolic model of Trypanosoma cruzi Dm28c: 1 reaction and 3 genes.

- ATP C10H12N5O13P3 [cytosol] + Calcium [extracellular space] + H2O [cytosol] → ADP C10H12N5O10P2 [cytosol] + Calcium [cytosol] + H+ [cytosol] + Phosphate [cytosol]. Calcium transport via ABC system (EC 3.6.3.8), encoded by TCDM_01713 or TCDM_04904 or TCDM_06126.

Genes: TCDM_01713, TCDM_04904, TCDM_06126

Subsystem: *Oxidative phosphorylation